# 2-Hydroxyphenylacetate <=> 2,6-Dihydroxyphenylacetate
KEGG reaction R05001

Equation
2-Hydroxyphenylacetate <=> 2,6-Dihydroxyphenylacetate

Compounds
- 2-Hydroxyphenylacetate (C05852, C8H8O3)
- 2,6-Dihydroxyphenylacetate (C06207, C8H8O4)

Substrate-product pairs
- 2-Hydroxyphenylacetate / 2,6-Dihydroxyphenylacetate (RC00046)

Pathways
- Phenylalanine metabolism (map00360)

Comment
- oxidoreduction
